Pathway figure: Therapeutic targets and inhibitors targeting JAK2/STAT3 signaling pathway for TNBC treatment
Paper: Potential therapeutic targets of the JAK2/STAT3 signaling pathway in triple-negative breast cancer. Lin Long, et al. Front Oncol. 2024;14(NA). PMC11063389, F2
Text mining of the figure suggests these Homo sapiens genes: GAA, JAK2, STAT3

Caption: Potential therapeutic targets and inhibitors targeting JAK2/STAT3 signaling pathway for TNBC treatment. Occupation-driven mode: RTKs, JAK2 and STAT3-targeted inhibitors; event driven mode: small molecule compounds targeting JAK2 protein for ubiquitination degradation
